Possible Homo sapiens genes, matched automatically to the figure's text: TRAF2, TRAF6, TNF

Caption: Activation of NF-κB and MAPK signaling pathways regulates the expression of catabolic factors. External signals activate TRAF2/TRAF6, and induce the phosphorylation of MAPK (JNK, p38 MAPK and ERK1/2) by mediating TAK1. The phosphorylation of IKKα/IKKβ is induced by TAK1 and external signals. The IKK-induced phosphorylation of IκBα may lead to its degradation and the release of p65/p50, which enter the nucleus for the transcriptional regulation of target genes, including IL-1β, TNFα, COX-2, iNOS, MMPs and ADAMTSs. Ginsenosides may inhibit NF-κB and MAPK signaling pathways, and suppress inflammatory responses. TRAF, TNF receptor-associated factor; TAK, transforming growth factor-β activated kinase; IKK, inhibitor of IκB kinase; COX, cyclooxygenase; iNOS, inducible isoform of nitric oxide synthase; ADAMTSs, A disintegrin and metalloproteinase with thrombospondin motifs; MEKK, mitogen-activated protein kinase kinase kinase 1
Paper: Protective effects of ginseng and ginsenosides in the development of osteoarthritis (Review). Jincai Chen, et al. Exp Ther Med. 2023 Oct;26(4). PMC10468808, F2
Pathway figure: Activation of NFKB and MAPK signaling pathways regulates the expression of catabolic factors
